Biosynthesis of chartreusin in Streptomyces chartreusis

Organism: Streptomyces chartreusis (NCBI taxon 1969)
Biosynthetic class: PKS
Locus: AJ786382.1, positions 1-19580. Evidence linking the locus to the compound: Heterologous expression [doi:10.1016/j.chembiol.2005.04.017]
Annotation: completeness unknown, quality questionable.

Compounds
- chartreusin: C32H32O14, 640.1792 Da; SMILES C[C@@H]1[C@@H]([C@@H]([C@H]([C@@H](O1)OC2=CC=CC3=C2C4=C5C6=C(C=CC(=C6C(=O)O4)C)OC(=O)C5=C3O)O[C@@H]7[C@@H]([C@H]([C@H]([C@H](O7)C)O)OC)O)O)O; bioactivity: antibacterial, cytotoxic; database ids pubchem:5281394

Genes, in cluster order
- chaK (CAH10173.1; 147 aa, - strand): ChaK protein. predicted role: biosynthetic, additional; domains PF07366
- chaL (CAH10174.1; 246 aa, - strand): ChaL protein. predicted role: biosynthetic, additional; domain order PKS_KR
- chaZ (CAH10175.1; 261 aa, + strand): ChaZ protein. predicted role: biosynthetic, additional; domain order PKS_KR
- chaI (CAH10176.1; 286 aa, - strand): ChaI protein. predicted role: biosynthetic, additional; domains PCMT
- chaJ (CAH10177.1; 138 aa, + strand): ChaJ protein. predicted role: biosynthetic, additional; domains PF07366
- chaT1 (CAH10178.1; 542 aa, + strand): ChaT1 protein. predicted role: transport
- chaO (CAH10179.1; 388 aa, + strand): ChaO protein. predicted role: biosynthetic, additional; domains Acyl-CoA_dh_N, Acyl-CoA_dh_M, Acyl-CoA_dh_1
- chaQ (CAH10180.1; 248 aa, + strand): hypothetical protein
- chaT2 (CAH10181.1; 308 aa, + strand): ChaT2 protein. predicted role: transport
- chaT3 (CAH10182.1; 269 aa, + strand): ChaT3 protein. predicted role: transport
- chaT4 (CAH10183.1; 289 aa, + strand): ChaT4 protein. predicted role: other
- chaT5 (CAH10184.1; 687 aa, + strand): ChaT5 protein. predicted role: other
- chaR3 (CAH10185.1; 355 aa, - strand): ChaR3 protein. predicted role: regulatory

References: doi:10.1016/j.chembiol.2005.04.017